A lipid-related gene of Arabidopsis thaliana (LIPID MAPS Proteome Database).

Summary: Encodes a stress enhanced protein that localizes to the thylakoid membrane and whose mRNA is upregulated in response to high light intensity. It may be involved in chlorophyll binding.
Function: May be involved in non-photochemical quenching, a process maintains the balance between dissipation and utilization of light energy to minimize generation of oxidizing molecules, thereby protecting the plant against photo-oxidative damage. {ECO:0000250}.
Induction: Present at low levels under low light conditions, but accumulates under high-intensity light. Induced by UV-A illumination. Fades out upon wounding. {ECO:0000269 PubMed:10725357}.
Similarity: Belongs to the ELIP/psbS family. {ECO:0000305}.
Subcellular Location: Plastid, chloroplast thylakoid membrane {ECO:0000269 PubMed:10725357}; Multi-pass membrane protein {ECO:0000269 PubMed:10725357}.
GO function: chlorophyll binding (TAS)
GO process: cellular response to UV-A (IEP); cellular response to high light intensity (IEP); photosynthesis (IEA); response to high light intensity (IEP); response to wounding (IEP)
GO component: chloroplast thylakoid membrane (IDA); integral component of membrane (IEA); photosystem II (IEA)
Domains: Chlorophyll a/b binding protein domain

This is 41883, stress enhanced protein 1 (Arabidopsis thaliana).